Relations of Homo sapiens PMPCB in Comparative Toxicogenomics Database, through Pathway Commons
Gene-to-gene relations here were derived automatically, often by joining two papers through a shared chemical. They need not mean that one gene acts on the other.

PMPCB has its expression controlled by FGF2 [PMID 37664457].
PMPCB has its state changed by OGA.
PMPCB is affected by 4,4'-sulfonyldiphenol [PMID 34186270]; Arsenic Trioxide [PMID 25419056]; Bisphenol B [PMID 34186270]; CGP 52608 [PMID 28238834]; Enterolactone [PMID 19167446]; FR900359 [PMID 37730182]; Lactic Acid [PMID 30851411]; Selenium [PMID 19244175]; Vitamin E [PMID 19244175]; aristolochic acid A [PMID 33212167]; arsenite(3-) [PMID 23974009]; atrazine [PMID 22378314]; benzo[a]pyrene [PMID 27901495]; bisphenol A [PMID 32145629, 34186270, 37567409]; caffeine [PMID 35688186]; coumestrol [PMID 19167446]; dicrotophos [PMID 28302478]; doxorubicin [PMID 29803840]; enzyme inhibitor [PMID 23301498]; isotretinoin [PMID 20436886]; ivermectin [PMID 32959892]; menadione [PMID 20044591]; microcystin RR [PMID 19111056]; ozone [PMID 35430440]; paracetamol [PMID 25704631].
PMPCB is affected by sunitinib [PMID 31533062]; tunicamycin [PMID 22378314]; valproic acid [PMID 23179753].
PMPCB is in a complex with RORA.